Caption: The proposed biosynthetic pathway of lagopodins and hytoyols (Reference []).
Paper: Sesquiterpenoids Specially Produced by Fungi: Structures, Biological Activities, Chemical and Biosynthesis (2015–2020). Quan Dai, et al. J Fungi (Basel). 2021 Dec;7(12):1026. PMC8705726, SF23
Pathway figure: Sesquiterpenoids Specially Produced by Fungi: Structures, Biological Activities, Chemical and Biosynthesis (2015–2020)
